indole-3-acetate activation I

Organisms with evidence: Arabidopsis thaliana
Source: PlantCyc 17.0

Identifier: PWY-1822
Pathway class: Metabolite Activation
References: PMID 7792599, 10072397

Summary:
In addition to de novo synthesis, IAA could be released from its conjugates. In Arabidopsis, the naturally occurring IAA amide conjugates, IAA-leu and IAA-ala have been reported hydrolyzed to release free IAA.

Reactions in order:
1. (indol-3-yl)acetyl-L-leucine + H2O => (indol-3-yl)acetate + L-leucine (EC 3.5.1; RXN-2982)
   enzyme: indole-3-acetyl-leu hydrolase [Arabidopsis thaliana], encoded by ilr1 (AT3G02875); located in endoplasmic reticulum; evidence: PMID 7792599, 11923288. Note: A gene family of six members of IAA-amino acid hydrolase has been reported in Arabidopsis. Among them, three have been shown, genetically and/or biochemically, to be physiologically relevant to IAA conjugate hydrolysis. In-vitro assay of purified GST-fusion protein of ILR1 indicates it efficiently hydrolyzes IAA-leu. The mutant plant has reduced sensitivity to IAA-leu treatment.
2. (indol-3-yl)acetyl-L-alanine + H2O => (indol-3-yl)acetate + L-alanine (EC 3.5.1; RXN-2981)
   enzyme: indole-3-acetyl-L-alanine hydrolase [Arabidopsis thaliana], encoded by ILL2 (At5g56660); located in endoplasmic reticulum; evidence: PMID 11923288. Note: A gene family of six members of IAA-amino acid hydrolase has been reported in Arabidopsis. Among them, three have been shown, genetically and/or biochemically, to be physiologically relevant to IAA conjugate hydrolysis. In-vitro assay of purified GST-fusion protein of ILL2 indicates it most efficiently hydrolyzes IAA-ala.
   enzyme: indole-3-acetyl-L-alanine hydrolase [Arabidopsis thaliana], encoded by AT1G44350; evidence: PMID 11923288, 24052260. Note: Arabidopsis thaliana contains seven genes encoding members of the IAA-amino acid hydrolase family (ILL1, ILL2, ILL3, ILL4, ILL5, ILL6, and ILR1). A few have been shown, genetically and/or biochemically, to be physiologically relevant to IAA conjugate hydrolysis. After a homologue of ILL4 from Nicotiana attenuata (named J1H) was shown to catalyze the hydrolysis of both indole-3-acetyl-L-alanine and (+)-7-epi-jasmonoyl-L-isoleucine, the activity of ILL4 and the related ILL6 against jasmonoyl-animo acid conjugates was tested. The gene was cloned (without its N-terminal signal peptide) with a His tag and expressed in Escherichia coli, and the recombinant protein was purified. As with the Nicotiana attenuata enzyme, ILL6 was shown to efficiently hydrolyze both indole-3-acetyl-L-alanine and (+)-7-epi-jasmonoyl-L-isoleucine (although less efficiently than ILL4). In addition, the enzyme was shown to hydrolyze the hydroxylated derivative, (+)-7-epi-12-hydroxyjasmonoyl-L-isoleucine, producing cis-tuberonic acid.
   enzyme: indole-3-acetyl-L-alanine hydrolase [Arabidopsis thaliana], encoded by iar3 (AT1G51760); located in endoplasmic reticulum; evidence: PMID 10072397, 11923288. Note: A gene family of six members of IAA-amino acid hydrolase has been reported in Arabidopsis. Among them, three have been shown, genetically and/or biochemically, to be physiologically relevant to IAA conjugate hydrolysis. In-vitro assay of purified GST-fusion protein of IAR3 indicates it specifically hydrolyzes IAA-ala. The mutant plant has reduced sensitivity to IAA-ala treatment.

Genes (4): ilr1, ILL2, AT1G44350, iar3
